4-deoxy-L-threo-hex-4-enopyranuronate degradation

Source: MetaCyc pathway diagram

Processes:
1. 4-deoxy-L-threo-hex-4-enopyranuronate => 5-dehydro-4-deoxy-D-glucuronate
2. 5-dehydro-4-deoxy-D-glucuronate <=> 3-deoxy-D-glycero-2,5-hexodiulosonate
   catalysed by: KduI; DhuI; 5-dehydro-4-deoxy-D-glucuronate isomerase
3. 3-deoxy-D-glycero-2,5-hexodiulosonate + H+ + NADH <=> 2-dehydro-3-deoxy-D-gluconate + NAD+
   catalysed by: DhuD; 2,5-didehydro-3-deoxy-L-galactonate 5-reductase; KduD; KduD (needs or is activated by Ca2+) (inhibited by Ag+, NADH, p-chloromercuribenzoate)
4. 2-dehydro-3-deoxy-D-gluconate + ATP => H+ + KDGP + ADP
   catalysed by: KdgK
5. KDGP => D-glyceraldehyde 3-phosphate + pyruvate
   catalysed by: KdgA; 4-hydroxy-2-oxoglutarate aldolase / 2-dehydro-3-deoxy-phosphogluconate aldolase; Eda; DgaF; Eda (inhibited by D-gluconate 6-phosphate, D-glyceraldehyde 3-phosphate)

Identifier: PWY-6507
